AMP biosynthesis via de novo pathway in Escherichia coli (strain SE11)

Class: Purine metabolism

Sub-pathway: AMP from IMP
Step 1 of 2: Adenylosuccinate synthetase, gene purA (ECSE_4474), UniProt B6I281, EC 6.3.4.4
  IMP + L-aspartate + GTP = N(6)-(1,2-dicarboxyethyl)-AMP + GDP + phosphate + 2 H(+) [RHEA:15753]
  Cofactors: Mg(2+)
  Location: Cytoplasm
  Function: Plays an important role in the de novo pathway of purine nucleotide biosynthesis. Catalyzes the first committed step in the biosynthesis of AMP from IMP.
  Evidence for the pathway: by sequence model
